Target: KRCC1
Organism: Homo sapiens
Identifier: Q9NPI7
Protein name: Lysine-rich coiled-coil protein 1

Regulation collected from pathway and interaction resources:
- AR (Androgen receptor) regulates transcription of KRCC1 [HTRIdb; PMID 20610535]
- FOXP3 (Forkhead box protein P3) regulates transcription of KRCC1 [HTRIdb; PMID 20554955]

Intercellular roles and location: intracellular